Reaction: an [apo BCAA dehydrogenase E2 protein] N6-S-[2-methylbutanoyl]dihydrolipoyl-L-lysine (MNXM10775) + CoA (MNXM727276) = (2S)-2-methylbutanoyl-CoA (MNXM1364163) + an [apo BCAA dehydrogenase E2 protein] N6-dihydrolipoyl-L-lysine (MNXM727564)
Mass and charge balanced.

The same reaction in each source database:
- MetaCyc: (2S)-2-methylbutanoyl-CoA + an [apo BCAA dehydrogenase E2 protein] N6-dihydrolipoyl-L-lysine <=> an [apo BCAA dehydrogenase E2 protein] N6-S-[2-methylbutanoyl]dihydrolipoyl-L-lysine + coenzyme A

Names: dihydrolipoyllysine-residue (2-methylbutanoyl)transferase; dihydrolipoyllysine-residue (2-methylpropanoyl)transferase
EC numbers: 2.3.1.168 (dihydrolipoyllysine-residue (2-methylpropanoyl)transferase)
Source identifiers: MetaCyc MBCOA-DHLIPOAMIDE-RXN
MetaNetX MNXR116046
